Exchange in Lactococcus lactis (part 1 of 3)
Subsystem of Flahaut2013 - Genome-scale metabolic model of L.lactis (MG1363) (BioModels MODEL1310300000), a genome-scale metabolic model of Lactococcus lactis. It holds 479 reactions and 339 genes.

1. aryl alcohol dehydrogenase (AALDH)
   H + Nicotinamide adenine dinucleotide reduced + Phenylacetaldehyde ⇌ NAD+ + Phenylethyl_alcohol  (cytoplasm)
   Genes: llmg_1991

2. N acetyl D mannosamine transport via PTS (ACMANApts)
   N Acetyl D mannosamine [extracellular] + Phosphoenolpyruvate [cytoplasm] → N Acetyl D mannosamine 6 phosphate [cytoplasm] + Pyruvate [cytoplasm]

3. 2 succinyl 6 hydroxy 2 4 cyclohexadiene 1 carboxylate synthase (2S6HCC)
   2_Oxoglutarate + H + Isochorismate ⇌ 2 Succinyl 6 hydroxy 2 4 cyclohexadiene 1 carboxylate + CO2 + Pyruvate  (cytoplasm)
   Genes: llmg_1829

4. O succinylbenzoate CoA synthase (SUCBZS), EC 4.2.1.113
   2 Succinyl 6 hydroxy 2 4 cyclohexadiene 1 carboxylate → H2O + o_Succinylbenzoate  (cytoplasm)
   Genes: llmg_1833

5. o succinylbenzoate CoA ligase (SUCBZL), EC 6.2.1.26
   ATP + Coenzyme_A + o_Succinylbenzoate → AMP + Diphosphate + O Succinylbenzoyl CoA  (cytoplasm)
   Genes: llmg_1832

6. naphthoate synthase (NPHS), EC 4.1.3.36
   O Succinylbenzoyl CoA → Coenzyme_A + 1 4 Dihydroxy 2 naphthoate  (cytoplasm)
   Genes: llmg_1831

7. biomass equation LLA specific (biomass_LLA)
   0.0064 Polysaccharide units Lactis specific + 0.00074 DNA composition lactis specific + 0.00015 Lipoteichoic acid n16 with 0 38 ala and 062 gal + 0.119 peptidoglycan + 0.004201 Protein for biomass lactis specific v3 + 0.00329 RNA biosynthesis lactis + 39.4 ATP + 0.000138 Cardiolipin lactis specific + 0.0002 Coenzyme_A + 9.6e-05 diglucosyl 1 2 diacylglycerol + 39.4 H2O + 1.3e-05 1 lysyl phosphatidyl glycerol lactis specific + 1.3e-05 monoglucosyl 1 2 diacylglycerol + 0.002 NAD+ + 6.1e-05 Phospatidylglycerol Lactis specific + 1e-05 5 6 7 8 Tetrahydrofolate + 1e-05 Thiamine_diphosphate + 0.0002 Undecaprenyl_diphosphate → 39.4 ADP + 39.4 H + 39.4 Phosphate  (cytoplasm)

8. biomass equation LLA specific (biomass_LLA_noATPnoH)
   0.0064 Polysaccharide units Lactis specific + 0.00074 DNA composition lactis specific + 0.00015 Lipoteichoic acid n16 with 0 38 ala and 062 gal + 0.119 peptidoglycan + 0.004201 Protein for biomass lactis specific v3 + 0.00329 RNA biosynthesis lactis + 0.000138 Cardiolipin lactis specific + 0.0002 Coenzyme_A + 9.6e-05 diglucosyl 1 2 diacylglycerol + H2O + 1.3e-05 1 lysyl phosphatidyl glycerol lactis specific + 1.3e-05 monoglucosyl 1 2 diacylglycerol + 0.002 NAD+ + 6.1e-05 Phospatidylglycerol Lactis specific + 1e-05 5 6 7 8 Tetrahydrofolate + 1e-05 Thiamine_diphosphate + 0.0002 Undecaprenyl_diphosphate →  (cytoplasm) Closed in the default model.

9. acetyl CoA C acetyltransferase (ACACT1r), EC 2.3.1.9
   2 Acetyl_CoA ⇌ Acetoacetyl_CoA + Coenzyme_A  (cytoplasm)
   Genes: llmg_0930

10. Hydroxymethylglutaryl CoA synthase (HMGCOAS), EC 2.3.3.10
   Coenzyme_A + H + Hydroxymethylglutaryl_CoA ⇌ Acetoacetyl_CoA + Acetyl_CoA + H2O  (cytoplasm)
   Genes: llmg_0929

11. acetaldehyde dehydrogenase acetylating (ACALD), EC 1.2.1.10
   Acetaldehyde + Coenzyme_A + NAD+ ⇌ Acetyl_CoA + H + Nicotinamide adenine dinucleotide reduced  (cytoplasm)
   Genes: llmg_2432

12. acetyl CoA carboxylase (ACCOAC), EC 6.4.1.2
   Acetyl_CoA + ATP + Bicarbonate → ADP + H + Malonyl_CoA + Phosphate  (cytoplasm)
   Genes: llmg_1777 and llmg_1782 and llmg_1779 and llmg_1778 and (llmg_1963 or llmg_2162)

13. Malonyl CoAacyl carrier protein S malonyltransferase (MACPMT)
   Acyl carrier Protein + Malonyl_CoA → Coenzyme_A + Malonyl acyl carrier protein  (cytoplasm)
   Genes: llmg_1785

14. Acetyl CoA ACP transacylase (ACOATA), EC 2.3.1.-, 2.3.1.179, 2.3.1.180
   acyl carrier protein + Acetyl_CoA ⇌ Acetyl_ACP + Coenzyme_A  (cytoplasm)
   Genes: llmg_1787

15. acyl carrier protein synthase (ACPS2)
   apoprotein acyl carrier protein + Coenzyme_A → Acyl carrier Protein + H + Adenosine 3 5 bisphosphate  (cytoplasm)
   Genes: llmg_1786 and llmg_1705

16. apolipoprotein N acyl transferase (APAT)
   Acetyl_CoA + H2O + 2 3 4 5 Tetrahydrodipicolinate ⇌ N Acetyl L 2 amino 6 oxopimelate + Coenzyme_A  (cytoplasm)
   Genes: llmg_0291

17. Acetyl CoAL homoserine O acetyltransferase (HSAT)
   Acetyl_CoA + L_Homoserine ⇌ O Acetyl L homoserine + Coenzyme_A  (cytoplasm)
   Genes: llmg_2182

18. pyruvate synthase (POR)
   Coenzyme_A + ferrodoxin oxidized form 42 + Pyruvate ⇌ Acetyl_CoA + CO2 + ferrodoxin reduced form 42 + H  (cytoplasm)
   Genes: llmg_0447

19. citrate synthase (CS), EC 2.3.3.1, 2.3.3.16, 2.3.3.3
   Acetyl_CoA + H2O + Oxaloacetate → Citrate + Coenzyme_A + H  (cytoplasm)
   Genes: llmg_0635

20. aconitase (ACONT), EC 4.2.1.3
   Citrate ⇌ Isocitrate  (cytoplasm)
   Genes: llmg_0636 Closed in the default model.

21. isocitrate dehydrogenase NADP (ICDHy)
   Isocitrate + NADP+ ⇌ 2_Oxoglutarate + CO2 + Nicotinamide adenine dinucleotide phosphate reduced  (cytoplasm)
   Genes: llmg_0637 Closed in the default model.

22. acetylornithine transaminase (ACOTA), EC 2.6.1.11
   N2 Acetyl L ornithine + 2_Oxoglutarate ⇌ N Acetyl L glutamate 5 semialdehyde + L_Glutamate  (cytoplasm)
   Genes: llmg_1756

23. N acetyl g glutamyl phosphate reductase (AGPR), EC 1.2.1.38
   N Acetyl L glutamate 5 semialdehyde + NADP+ + Phosphate ⇌ N Acetyl L glutamyl 5 phosphate + H + Nicotinamide adenine dinucleotide phosphate reduced  (cytoplasm)
   Genes: llmg_1758

24. aromatic amino acid transaminase Trp aKG (AKGTA3)
   2_Oxoglutarate + L_Tryptophan ⇌ L_Glutamate + Indolepyruvate  (cytoplasm)
   Genes: llmg_0066

25. glutamine synthetase (GLNS), EC 6.3.1.2
   ATP + L_Glutamate + Ammonium → ADP + L_Glutamine + H + Phosphate  (cytoplasm)
   Genes: llmg_2484

26. asparagine synthase glutamine hydrolysing (ASNS1), EC 6.3.5.4
   L_Aspartate + ATP + L_Glutamine + H2O → AMP + L_Asparagine + L_Glutamate + H + Diphosphate  (cytoplasm)
   Genes: llmg_0372 or llmg_2506

27. L asparaginase (ASNN), EC 3.5.1.1, 3.5.1.38, 3.5.5.4
   L_Asparagine + H2O → L_Aspartate + Ammonium  (cytoplasm)
   Genes: llmg_1823

28. adenylosuccinate synthetase (ADSS), EC 6.3.4.4
   L_Aspartate + GTP + IMP → N6 1 2 Dicarboxyethyl AMP + GDP + 2 H + Phosphate  (cytoplasm)
   Genes: llmg_2201

29. adenylosuccinate lyase (ADSL1)
   N6 1 2 Dicarboxyethyl AMP → AMP + Fumarate  (cytoplasm)
   Genes: llmg_0783

30. argininosuccinate lyase (ARGSL), EC 4.3.2.1
   N omega L Arginino succinate ⇌ L_Arginine + Fumarate  (cytoplasm)
   Genes: llmg_0139

31. arginine deiminase (ARGDI), EC 3.5.3.6
   L_Arginine + H2O → L_Citrulline + H + Ammonia  (cytoplasm)
   Genes: llmg_2313

32. argininosuccinate synthase (ARGSS), EC 6.3.4.5
   L_Aspartate + ATP + L_Citrulline → AMP + N omega L Arginino succinate + H + Diphosphate  (cytoplasm)
   Genes: llmg_0138

33. Arginineornithine antiporter (ARGORNt3)
   L_Arginine [extracellular] + L_Ornithine [cytoplasm] ⇌ L_Arginine [cytoplasm] + L_Ornithine [extracellular]
   Genes: llmg_2307 or llmg_2311

34. fumarate reductase NADH (FRDx)
   Fumarate + H + Nicotinamide adenine dinucleotide reduced ⇌ NAD+ + Succinate  (cytoplasm)
   Genes: llmg_1441

35. succinate dehydrogenase (SUCD1), EC 1.3.5.1
   FAD + Succinate ⇌ FADH2 + Fumarate  (cytoplasm)
   Genes: llmg_0387

36. aspartate carbamoyltransferase (ASPCT), EC 2.1.3.2
   L_Aspartate + Carbamoyl_phosphate → N Carbamoyl L aspartate + H + Phosphate  (cytoplasm)
   Genes: llmg_0893

37. dihydroorotase (DHORTS), EC 3.5.2.3
   S Dihydroorotate + H2O ⇌ N Carbamoyl L aspartate + H  (cytoplasm)
   Genes: llmg_1508

38. aspartate kinase (ASPK), EC 2.7.2.4
   L_Aspartate + ATP ⇌ 4 Phospho L aspartate + ADP  (cytoplasm)
   Genes: llmg_1820

39. aspartate semialdehyde dehydrogenase (ASAD), EC 1.2.1.11
   L Aspartate 4 semialdehyde + NADP+ + Phosphate ⇌ 4 Phospho L aspartate + H + Nicotinamide adenine dinucleotide phosphate reduced  (cytoplasm)
   Genes: llmg_0871

40. aspartase racemase (ASPR), EC 5.1.1.13
   D_Aspartate ⇌ L_Aspartate  (cytoplasm)
   Genes: llmg_2504

41. phosphoribosylaminoimidazolesuccinocarboxamide synthase (PRASCS)
   5 amino 1 5 phospho D ribosyl imidazole 4 carboxylate + L_Aspartate + ATP ⇌ S 2 5 Amino 1 5 phospho D ribosyl imidazole 4 carboxamidosuccinate + ADP + H + Phosphate  (cytoplasm)
   Genes: llmg_0973

42. adenylosuccinate lyase (ADSL2)
   S 2 5 Amino 1 5 phospho D ribosyl imidazole 4 carboxamidosuccinate → 5 Amino 1 5 Phospho D ribosyl imidazole 4 carboxamide + Fumarate  (cytoplasm)
   Genes: llmg_0783

43. Asparaginyl tRNA synthetase (ASNTRS), EC 6.1.1.22
   L_Asparagine + ATP + tRNA Asn → AMP + L Asparaginyl tRNA Asn + H + Diphosphate  (cytoplasm)
   Genes: llmg_2017

44. protein synthesis LLA for lactis v1 (PROTS_LLA)
   0.086 L Alanyl tRNA Ala + 0.041 L Arginyl tRNA Arg + 0.059 L Asparaginyl tRNA Asn + 0.031 L Aspartyl tRNA Asp + 0.306 ATP + 0.034 L Cysteinyl tRNA Cys + 0.064 L Glutaminyl tRNA Gln + 0.036 L Glutamyl tRNA Glu + 0.092 Glycyl tRNA Gly + 2 GTP + 2.306 H2O + 0.015 L Histidyl tRNA His + 0.061 L Isoleucyl tRNA Ile + 0.087 L Leucyl tRNA Leu + 0.072 L Lysine tRNA Lys + 0.025 L Methionyl tRNA Met + 0.038 L Phenylalanyl tRNA Phe + 0.035 L Prolyl tRNA Pro + 0.051 L Seryl tRNA Ser + 0.056 L Threonyl tRNA Thr + 0.017 L Tryptophanyl tRNA Trp + 0.027 L Tyrosyl tRNA Tyr + 0.072 L Valyl tRNA Val → 0.001 Protein for biomass Lactis specific v1 + 0.306 ADP + 2 GDP + 2.306 H + 2.306 Phosphate + 0.086 tRNA Ala + 0.041 tRNA Arg + 0.059 tRNA Asn + 0.031 tRNA Asp + 0.034 tRNA Cys + 0.064 tRNA Gln + 0.036 tRNA Glu + 0.092 tRNA Gly + 0.015 tRNA His + 0.061 tRNA Ile + 0.087 tRNA Leu + 0.072 tRNA Lys + 0.025 tRNA Met + 0.038 tRNA Phe + 0.035 tRNA Pro + 0.051 tRNA Ser + 0.056 tRNA Thr + 0.017 tRNA Trp + 0.027 tRNA Tyr + 0.072 tRNA Val  (cytoplasm) Closed in the default model.

45. Alanyl tRNA synthetase (ALATRS), EC 6.1.1.7
   L_Alanine + ATP + tRNA Ala → L Alanyl tRNA Ala + AMP + H + Diphosphate  (cytoplasm)
   Genes: llmg_1906

46. protein synthesis LLA for lactis v2 (PROTS_LLA_v2)
   0.087 L Alanyl tRNA Ala + 0.042 L Arginyl tRNA Arg + 0.047 L Asparaginyl tRNA Asn + 0.047 L Aspartyl tRNA Asp + 0.306 ATP + 0.049 L Cysteinyl tRNA Cys + 0.055 L Glutaminyl tRNA Gln + 0.055 L Glutamyl tRNA Glu + 0.01 Glycyl tRNA Gly + 2 GTP + 2.306 H2O + 0.018 L Histidyl tRNA His + 0.058 L Isoleucyl tRNA Ile + 0.088 L Leucyl tRNA Leu + 0.056 L Lysine tRNA Lys + 0.02 L Methionyl tRNA Met + 0.04 L Phenylalanyl tRNA Phe + 0.043 L Prolyl tRNA Pro + 0.059 L Seryl tRNA Ser + 0.066 L Threonyl tRNA Thr + 0.008 L Tryptophanyl tRNA Trp + 0.03 L Tyrosyl tRNA Tyr + 0.073 L Valyl tRNA Val → 0.001 Protein for biomass Lactis specific v1 + 0.306 ADP + 2 GDP + 2.306 H + 2.306 Phosphate + 0.087 tRNA Ala + 0.042 tRNA Arg + 0.047 tRNA Asn + 0.047 tRNA Asp + 0.049 tRNA Cys + 0.055 tRNA Gln + 0.055 tRNA Glu + 0.01 tRNA Gly + 0.018 tRNA His + 0.058 tRNA Ile + 0.088 tRNA Leu + 0.056 tRNA Lys + 0.02 tRNA Met + 0.04 tRNA Phe + 0.043 tRNA Pro + 0.059 tRNA Ser + 0.066 tRNA Thr + 0.008 tRNA Trp + 0.03 tRNA Tyr + 0.073 tRNA Val  (cytoplasm) Closed in the default model.

47. Cysteinyl tRNA synthetase (CYSTRS), EC 6.1.1.15, 6.1.1.16
   ATP + L_Cysteine + tRNA Cys → AMP + L Cysteinyl tRNA Cys + H + Diphosphate  (cytoplasm)
   Genes: llmg_2040

48. protein synthesis LLA for lactis v3 (PROTS_LLA_v3)
   0.087 L Alanyl tRNA Ala + 0.042 L Arginyl tRNA Arg + 0.047 L Asparaginyl tRNA Asn + 0.047 L Aspartyl tRNA Asp + 0.306 ATP + 0.049 L Cysteinyl tRNA Cys + 0.055 L Glutaminyl tRNA Gln + 0.055 L Glutamyl tRNA Glu + 0.059 Glycyl tRNA Gly + 2 GTP + 2.307 H2O + 0.018 L Histidyl tRNA His + 0.058 L Isoleucyl tRNA Ile + 0.088 L Leucyl tRNA Leu + 0.056 L Lysine tRNA Lys + 0.02 L Methionyl tRNA Met + 0.04 L Phenylalanyl tRNA Phe + 0.043 L Prolyl tRNA Pro + 0.059 L Seryl tRNA Ser + 0.066 L Threonyl tRNA Thr + 0.008 L Tryptophanyl tRNA Trp + 0.03 L Tyrosyl tRNA Tyr + 0.073 L Valyl tRNA Val → 0.001 Protein for biomass lactis specific v3 + 0.306 ADP + 2 GDP + 2.306 H + 2.306 Phosphate + 0.087 tRNA Ala + 0.042 tRNA Arg + 0.047 tRNA Asn + 0.047 tRNA Asp + 0.049 tRNA Cys + 0.055 tRNA Gln + 0.055 tRNA Glu + 0.059 tRNA Gly + 0.018 tRNA His + 0.058 tRNA Ile + 0.088 tRNA Leu + 0.056 tRNA Lys + 0.02 tRNA Met + 0.04 tRNA Phe + 0.043 tRNA Pro + 0.059 tRNA Ser + 0.066 tRNA Thr + 0.008 tRNA Trp + 0.03 tRNA Tyr + 0.073 tRNA Val  (cytoplasm)

49. Glutamyl tRNAgln synthetase (GLUTRS2)
   ATP + L_Glutamate + tRNA Gln → AMP + glutamine tRNA charged with glutamate + H + Diphosphate  (cytoplasm)
   Genes: llmg_2332

50. Glutaminyl tRNA synthetase (GLNTRS2)
   ATP + glutamine tRNA charged with glutamate + Ammonium → AMP + L Glutaminyl tRNA Gln + H + Diphosphate  (cytoplasm)
   Genes: llmg_0175 and llmg_0176 and llmg_0174

51. Glutamyl tRNA synthetase (GLUTRS), EC 6.1.1, 6.1.1.17, 6.1.1.24
   ATP + L_Glutamate + tRNA Glu → AMP + L Glutamyl tRNA Glu + H + Diphosphate  (cytoplasm)
   Genes: llmg_2332

52. Glycyl tRNA synthetase (GLYTRS), EC 6.1.1.14
   ATP + Glycine + tRNA Gly → AMP + Glycyl tRNA Gly + H + Diphosphate  (cytoplasm)
   Genes: llmg_1477 and llmg_1478

53. Histidyl tRNA synthetase (HISTRS), EC 6.1.1.21
   ATP + L_Histidine + tRNA His → AMP + H + L Histidyl tRNA His + Diphosphate  (cytoplasm)
   Genes: llmg_2217 or llmg_1297

54. Isoleucyl tRNA synthetase (ILETRS), EC 6.1.1.5
   ATP + L_Isoleucine + tRNA Ile → AMP + H + L Isoleucyl tRNA Ile + Diphosphate  (cytoplasm)
   Genes: llmg_2053

55. Lysyl tRNA synthetase (LYSTRS), EC 6.1.1.6
   ATP + L_Lysine + tRNA Lys → AMP + H + L Lysine tRNA Lys + Diphosphate  (cytoplasm)
   Genes: llmg_0389

56. lysylphosphatidyl glycerol synthetase (LPGS_LLA)
   L Lysine tRNA Lys + 0.01 Phospatidylglycerol Lactis specific → 0.01 1 lysyl phosphatidyl glycerol lactis specific + tRNA Lys  (cytoplasm)

57. Methionyl tRNA synthetase (METTRS), EC 6.1.1.10
   ATP + L_Methionine + tRNA Met → AMP + H + L Methionyl tRNA Met + Diphosphate  (cytoplasm)
   Genes: llmg_1764

58. Phenylalanyl tRNA synthetase (PHETRS), EC 6.1.1.20
   ATP + L_Phenylalanine + tRNA Phe → AMP + H + L Phenylalanyl tRNA Phe + Diphosphate  (cytoplasm)
   Genes: llmg_2195 and llmg_2196

59. Prolyl tRNA synthetase (PROTRS), EC 6.1.1.15
   ATP + L_Proline + tRNA Pro → AMP + H + Diphosphate + L Prolyl tRNA Pro  (cytoplasm)
   Genes: llmg_2412

60. Seryl tRNA synthetase (SERTRS), EC 6.1.1.11
   ATP + L_Serine + tRNA Ser → AMP + H + Diphosphate + L Seryl tRNA Ser  (cytoplasm)
   Genes: llmg_0722

61. glutamate racemase (GLUR), EC 5.1.1.3
   D_Glutamate ⇌ L_Glutamate  (cytoplasm)
   Genes: llmg_1187

62. histidinol phosphate transaminase (HSTPT), EC 2.6.1.9
   L_Glutamate + 3 Imidazol 4 yl 2 oxopropyl phosphate → 2_Oxoglutarate + H + L Histidinol phosphate  (cytoplasm)
   Genes: llmg_1298

63. glutamate synthase NADPH (GLUSy), EC 1.4.1.13
   2_Oxoglutarate + L_Glutamine + H + Nicotinamide adenine dinucleotide phosphate reduced → 2 L_Glutamate + NADP+  (cytoplasm)
   Genes: llmg_1183 and llmg_1184

64. O Phospho 4 hydroxy L threonine2 oxoglutarate aminotransferase (OHPBAT), EC 2.6.1.52
   L_Glutamate + 2 Oxo 3 hydroxy 4 phosphobutanoate ⇌ 2_Oxoglutarate + O Phospho 4 hydroxy L threonine  (cytoplasm)
   Genes: llmg_0565

65. phenylalanine transaminase (PHETA1), EC 2.6.1.1, 2.6.1.5, 2.6.1.57
   2_Oxoglutarate + L_Phenylalanine ⇌ L_Glutamate + Phenylpyruvate  (cytoplasm)
   Genes: llmg_1298

66. ornithine transacetylase (ORNTAC), EC 2.3.1.35
   N2 Acetyl L ornithine + L_Glutamate ⇌ N Acetyl L glutamate + L_Ornithine  (cytoplasm)
   Genes: llmg_1757

67. acetylglutamate kinase (ACGK), EC 2.7.2.8
   N Acetyl L glutamate + ATP → N Acetyl L glutamyl 5 phosphate + ADP  (cytoplasm)
   Genes: llmg_1755

68. N5 carboxyethyl ornithine synthase (CARORSr)
   H + Nicotinamide adenine dinucleotide phosphate reduced + L_Ornithine + Pyruvate ⇌ N5 L 1 carboxyethyl L ornithine + H2O + NADP+  (cytoplasm)
   Genes: llmg_1237

69. ornithine cyclodeaminase (ORNCD), EC 4.3.1.12
   L_Ornithine → H + Ammonia + L_Proline  (cytoplasm)
   Genes: llmg_1149

70. aromatic amino acid aminotransferase phenylalanine (araphe1)
   4 Methyl 2 oxopentanoate + L_Phenylalanine ⇌ L_Leucine + Phenylpyruvate  (cytoplasm)
   Genes: llmg_0066

71. aromatic amino acid aminotransferase tryptophan (aratry1)
   4 Methyl 2 oxopentanoate + L_Tryptophan ⇌ Indolepyruvate + L_Leucine  (cytoplasm)
   Genes: llmg_0066

72. aromatic amino acid aminotransferase phenylalanine (araphe3)
   Indolepyruvate + L_Phenylalanine ⇌ Phenylpyruvate + L_Tryptophan  (cytoplasm)
   Genes: llmg_0066

73. aromatic amino acid aminotransferase phenylalanine (araphe2)
   S 3 Methyl 2 oxopentanoate + L_Phenylalanine ⇌ L_Isoleucine + Phenylpyruvate  (cytoplasm)
   Genes: llmg_0066

74. aromatic amino acid aminotransferase tryptophan (aratry2)
   S 3 Methyl 2 oxopentanoate + L_Tryptophan ⇌ L_Isoleucine + Indolepyruvate  (cytoplasm)
   Genes: llmg_0066

75. aromatic amino acid aminotransferase tyrosine (aratyr2)
   S 3 Methyl 2 oxopentanoate + L_Tyrosine ⇌ 3 4 Hydroxyphenyl pyruvate + L_Isoleucine  (cytoplasm)
   Genes: llmg_0066

76. aromatic amino acid aminotransferase tyrosine (aratyr1)
   4 Methyl 2 oxopentanoate + L_Tyrosine ⇌ 3 4 Hydroxyphenyl pyruvate + L_Leucine  (cytoplasm)
   Genes: llmg_0066

77. aromatic amino acid aminotransferase tyrosine (aratyr3)
   Phenylpyruvate + L_Tyrosine ⇌ 3 4 Hydroxyphenyl pyruvate + L_Phenylalanine  (cytoplasm)
   Genes: llmg_0066

78. aromatic amino acid aminotransferase tyrosine (aratyr4)
   Indolepyruvate + L_Tyrosine ⇌ 3 4 Hydroxyphenyl pyruvate + L_Tryptophan  (cytoplasm)
   Genes: llmg_0066

79. histidinol phosphatase (HISTP), EC 3.1.3.15
   H2O + L Histidinol phosphate → L_Histidinol + Phosphate  (cytoplasm)
   Genes: llmg_1288

80. histidinol dehydrogenase (HISTD), EC 1.1.1.23
   H2O + L_Histidinol + 2 NAD+ → 3 H + L_Histidine + 2 Nicotinamide adenine dinucleotide reduced  (cytoplasm)
   Genes: llmg_1295

81. carbamoyl phosphate synthase glutamine hydrolysing (CBPS), EC 6.3.5.5
   2 ATP + L_Glutamine + H2O + Bicarbonate → 2 ADP + Carbamoyl_phosphate + L_Glutamate + 2 H + Phosphate  (cytoplasm)
   Genes: llmg_0894 and llmg_1089

82. CTP synthase glutamine (CTPS2), EC 6.3.4.2
   ATP + L_Glutamine + H2O + UTP → ADP + CTP + L_Glutamate + 2 H + Phosphate  (cytoplasm)
   Genes: llmg_0467

83. CDP Diacylglycerol synthetase Lactis specific (DASYN_LLA)
   CTP + H + 0.01 phosphatidic acid Lactis specific ⇌ 0.01 CDPdiacylglycerol lactis specific + Diphosphate  (cytoplasm)
   Genes: llmg_2414

84. Phosphatidylglycerol synthase lactis specific (PGSA_LLA)
   0.01 CDPdiacylglycerol lactis specific + sn Glycerol 3 phosphate ⇌ CMP + H + 0.01 Phosphatidylglycerophosphate lactis specific  (cytoplasm)
   Genes: llmg_2224

85. Phosphatidylglycerol phosphate phosphatase Lactis specific (PGPP_LLA)
   H2O + 0.01 Phosphatidylglycerophosphate lactis specific → 0.01 Phospatidylglycerol Lactis specific + Phosphate  (cytoplasm)

86. Cardiolipin Synthase lactis specific (CLPNS_LLA)
   0.02 Phospatidylglycerol Lactis specific ⇌ 0.01 Cardiolipin lactis specific + Glycerol  (cytoplasm)
   Genes: llmg_1558

87. alcohol dehydrogenase glycerol (ALCD19), EC 1.1.1.21, 1.1.1.72
   D_Glyceraldehyde + H + Nicotinamide adenine dinucleotide reduced ⇌ Glycerol + NAD+  (cytoplasm)
   Genes: llmg_0955

88. glycerol kinase (GLYK), EC 2.7.1.30
   ATP + Glycerol → ADP + sn Glycerol 3 phosphate + H  (cytoplasm)
   Genes: llmg_1050 or llmg_1099

89. glycerol 3 phosphate cytidylyltransferase (G3PCT), EC 2.7.7.39
   CTP + sn Glycerol 3 phosphate + H → CDPglycerol + Diphosphate  (cytoplasm)
   Genes: llmg_1606

90. CDP glycerol glycerophosphotransferase (CGPT)
   CDPglycerol + Undecaprenyl diphospho N acetylglucosamine N acetylmannosamine → CMP + H + Undecaprenyl diphospho N acetylglucosamine N acetylmannosamine glycerolphosphate  (cytoplasm)
   Genes: llmg_1604

91. CDP ribitol phosphoribitoltransferase 25 units with ribitol P (CRPT_25)
   25 CDPribitol + Undecaprenyl diphospho N acetylglucosamine N acetylmannosamine glycerolphosphate → 25 CMP + 25 H + undecaprenyl teichoic acid with ribitol  (cytoplasm)
   Genes: llmg_1603 and (llmg_1622 and llmg_1623)

92. glycerol 3 phosphate dehydrogenase NAD (G3PD1), EC 1.1.1.8, 1.1.1.94
   sn Glycerol 3 phosphate + NAD+ ⇌ Dihydroxyacetone_phosphate + H + Nicotinamide adenine dinucleotide reduced  (cytoplasm)
   Genes: llmg_1114

93. alkaline phosphatase (ALKP), EC 3.1.3, 3.1.3.1, 3.1.3.2
   Dihydroxyacetone_phosphate + H2O → Dihydroxyacetone + Phosphate  (cytoplasm)
   Genes: llmg_1854

94. glycerol 3 phosphate dehydrogenase NADP (G3PD2), EC 1.1.1.94
   sn Glycerol 3 phosphate + NADP+ ⇌ Dihydroxyacetone_phosphate + H + Nicotinamide adenine dinucleotide phosphate reduced  (cytoplasm)
   Genes: llmg_1114

95. glycerol 3 phosphate dehydrogenase FAD (G3PD8)
   FAD + sn Glycerol 3 phosphate ⇌ Dihydroxyacetone_phosphate + FADH2  (cytoplasm)
   Genes: llmg_1098

96. glycerol 3 phosphate dehydrogenase menaquinone 7 (G3PD4)
   sn Glycerol 3 phosphate + Menaquinone_7 → Dihydroxyacetone_phosphate + Menaquinol_7  (cytoplasm)
   Genes: llmg_1098 Closed in the default model.

97. menaquinol oxidase 71 protons (CYTB_B2)
   2 H [cytoplasm] + Menaquinol_7 [cytoplasm] + 0.5 O2 [cytoplasm] → H2O [cytoplasm] + 2 H [extracellular] + Menaquinone_7 [cytoplasm]
   Genes: (llmg_1863 and llmg_1864) and llmg_1862 and llmg_1861 Closed in the default model.

98. NADH dehydrogenase Menaquinone 7 no proton (NADH4)
   H + Menaquinone_7 + Nicotinamide adenine dinucleotide reduced → Menaquinol_7 + NAD+  (cytoplasm)
   Genes: llmg_1735 or llmg_1734 Closed in the default model.

99. glycerol 3 phosphate acyltransferase Lactis specific (GAT1_LLA)
   0.03 cis Hexadec 2 enoyl acyl carrier protein + 0.44 cis Octadec 2 enoyl acyl carrier protein + 0.005 cis Tetradec 2 enoyl acyl carrier protein + 0.13 cyclopropanoyl octadecanoyl acyl carrier protein + sn Glycerol 3 phosphate + 0.295 Hexadecanoyl acyl carrier protein + 0.01 Octadecanoyl acyl carrier protein + 0.09 Tetradecanoyl acyl carrier protein → Acyl carrier Protein + 0.01 1 Acyl sn glycerol 3 phosphate lactis specific  (cytoplasm)

100. 1 Acyl glycerol 3 phosphate acyltransferase lactis specific specific (AGAT_LLA)
   0.03 cis Hexadec 2 enoyl acyl carrier protein + 0.44 cis Octadec 2 enoyl acyl carrier protein + 0.005 cis Tetradec 2 enoyl acyl carrier protein + 0.01 1 Acyl sn glycerol 3 phosphate lactis specific + 0.13 cyclopropanoyl octadecanoyl acyl carrier protein + 0.295 Hexadecanoyl acyl carrier protein + 0.01 Octadecanoyl acyl carrier protein + 0.09 Tetradecanoyl acyl carrier protein → Acyl carrier Protein + 0.01 phosphatidic acid Lactis specific  (cytoplasm)
   Genes: llmg_0119

101. phosphatidic acid phosphatase (PAP_LLA)
   H2O + 0.01 phosphatidic acid Lactis specific → 0.01 1 2 diacylglycerol lactis specific + Phosphate  (cytoplasm)

102. 1 2 diacylglycerol 3 glucosyltransferase Lactis specific (DAGGT_LLA)
   0.01 1 2 diacylglycerol lactis specific + 2 UDPglucose → 0.01 diglucosyl 1 2 diacylglycerol + 2 H + 2 UDP  (cytoplasm)
   Genes: llmg_2420 and llmg_2421

103. Lipoteichoic acid synthase LPL specific (LTAS_LLA)
   0.01 diglucosyl 1 2 diacylglycerol + 0.16 Phospatidylglycerol Lactis specific → 0.16 1 2 diacylglycerol lactis specific + 0.01 Lipoteichoic acid n16 Lactis specific  (cytoplasm)

104. Diacylglycerol kinase Lactis specific (DAGK_LLA)
   0.01 1 2 diacylglycerol lactis specific + ATP → ADP + H + 0.01 phosphatidic acid Lactis specific  (cytoplasm)
   Genes: llmg_1486

105. UDP glucosyltransferase monoacylglycerol (UGT1_LLA)
   0.01 1 2 diacylglycerol lactis specific + UDPglucose → H + 0.01 monoglucosyl 1 2 diacylglycerol + UDP  (cytoplasm)
   Genes: llmg_0913

106. UDP glucosyltransferase diacylglycerol (UGT2_LLA)
   0.01 monoglucosyl 1 2 diacylglycerol + UDPglucose → 0.01 diglucosyl 1 2 diacylglycerol + H + UDP  (cytoplasm)
   Genes: llmg_0913

107. D Alanine lipoteichoic acid ligase (DALTAL_LLA)
   0.01 Lipoteichoic acid n16 Lactis specific + 6 D_Alanine + 6 ATP → 0.01 Lipoteichoic acid n16 with 038 ala substitutions + 6 ADP + 6 Phosphate  (cytoplasm)
   Genes: llmg_1219 and llmg_1220 and llmg_1221 and llmg_1222

108. Galactose lipoteichoic acid ligase (GALTAL)
   0.01 Lipoteichoic acid n16 with 038 ala substitutions + 9.8 UDPgalactose → 0.01 Lipoteichoic acid n16 with 0 38 ala and 062 gal + 9.8 H + 9.8 UDP  (cytoplasm)

109. phosphopantothenate cysteine ligase (PPNCL), EC 6.3.2.5
   D 4 Phosphopantothenate + CTP + L_Cysteine → N R 4 Phosphopantothenoyl L cysteine + CDP + H + Phosphate  (cytoplasm)
   Genes: llmg_0543

110. phosphopantothenoylcysteine decarboxylase (PPCDC), EC 4.1.1.36
   N R 4 Phosphopantothenoyl L cysteine + H → CO2 + Pantetheine 4 phosphate  (cytoplasm)
   Genes: llmg_0543

111. cytidylate kinase CMP (CYTK1), EC 2.7.4.14, 2.7.4.25
   ATP + CMP ⇌ ADP + CDP  (cytoplasm)
   Genes: llmg_0732